Dexmethylphenidate hydrochloride (USAN)
KEGG drug D03721
Also called: Focalin (TN)

## Properties
  Formula: C14H19NO2. HCl
  Exact mass: 269.1183
  Mol weight: 269.77

## Efficacy
  Stimulant (central)

## Diseases
  Attention deficit hyperactivity disorder

## Targets
  SLC6A2 (NAT1)
  SLC6A3 (DAT1)
  SLC6A4 (HTT)

## Pathways of the targets
  Synaptic vesicle cycle (hsa04721)
  Serotonergic synapse (hsa04726)
  Dopaminergic synapse (hsa04728)

## Products
  DEXMETHYLPHENIDATE HYDROCHLORIDE (Amneal Pharmaceuticals of New York LLC), DEXMETHYLPHENIDATE HYDROCHLORIDE (Amneal Pharmaceuticals of New York LLC), DEXMETHYLPHENIDATE HYDROCHLORIDE (Amneal Pharmaceuticals of New York LLC), DEXMETHYLPHENIDATE HYDROCHLORIDE (Ascend Laboratories), DEXMETHYLPHENIDATE HYDROCHLORIDE (Bryant Ranch Prepack), DEXMETHYLPHENIDATE HYDROCHLORIDE (Bryant Ranch Prepack), DEXMETHYLPHENIDATE HYDROCHLORIDE (Bryant Ranch Prepack), DEXMETHYLPHENIDATE HYDROCHLORIDE (Bryant Ranch Prepack), DEXMETHYLPHENIDATE HYDROCHLORIDE (Bryant Ranch Prepack), DEXMETHYLPHENIDATE HYDROCHLORIDE (Bryant Ranch Prepack), DEXMETHYLPHENIDATE HYDROCHLORIDE (Bryant Ranch Prepack), DEXMETHYLPHENIDATE HYDROCHLORIDE (Bryant Ranch Prepack), DEXMETHYLPHENIDATE HYDROCHLORIDE (Bryant Ranch Prepack), DEXMETHYLPHENIDATE HYDROCHLORIDE (Bryant Ranch Prepack), DEXMETHYLPHENIDATE HYDROCHLORIDE (Bryant Ranch Prepack), DEXMETHYLPHENIDATE HYDROCHLORIDE (Bryant Ranch Prepack), DEXMETHYLPHENIDATE HYDROCHLORIDE (Bryant Ranch Prepack), DEXMETHYLPHENIDATE HYDROCHLORIDE (Bryant Ranch Prepack), DEXMETHYLPHENIDATE HYDROCHLORIDE (Bryant Ranch Prepack), DEXMETHYLPHENIDATE HYDROCHLORIDE (Bryant Ranch Prepack), DEXMETHYLPHENIDATE HYDROCHLORIDE (Bryant Ranch Prepack), DEXMETHYLPHENIDATE HYDROCHLORIDE (Bryant Ranch Prepack), DEXMETHYLPHENIDATE HYDROCHLORIDE (Bryant Ranch Prepack), DEXMETHYLPHENIDATE HYDROCHLORIDE (Bryant Ranch Prepack), DEXMETHYLPHENIDATE HYDROCHLORIDE (Bryant Ranch Prepack), DEXMETHYLPHENIDATE HYDROCHLORIDE (Bryant Ranch Prepack), DEXMETHYLPHENIDATE HYDROCHLORIDE (Bryant Ranch Prepack), DEXMETHYLPHENIDATE HYDROCHLORIDE (Bryant Ranch Prepack), DEXMETHYLPHENIDATE HYDROCHLORIDE (Camber Pharmaceuticals), DEXMETHYLPHENIDATE HYDROCHLORIDE (Cranbury Pharmaceuticals), DEXMETHYLPHENIDATE HYDROCHLORIDE (Granules Pharmaceuticals), DEXMETHYLPHENIDATE HYDROCHLORIDE (KVK-TECH), DEXMETHYLPHENIDATE HYDROCHLORIDE (Lannett Company), DEXMETHYLPHENIDATE HYDROCHLORIDE (Lupin Pharmaceuticals), DEXMETHYLPHENIDATE HYDROCHLORIDE (Neolpharma), DEXMETHYLPHENIDATE HYDROCHLORIDE (Nivagen Pharmaceuticals), DEXMETHYLPHENIDATE HYDROCHLORIDE (Par Health USA), DEXMETHYLPHENIDATE HYDROCHLORIDE (Par Health USA), DEXMETHYLPHENIDATE HYDROCHLORIDE (Sun Pharmaceutical Industries), DEXMETHYLPHENIDATE HYDROCHLORIDE (Teva Pharmaceuticals USA)

## Classification
  Anatomical Therapeutic Chemical (ATC) classification > N NERVOUS SYSTEM > N06 PSYCHOANALEPTICS > N06B PSYCHOSTIMULANTS, AGENTS USED FOR ADHD AND NOOTROPICS > N06BA Centrally acting sympathomimetics > N06BA11 Dexmethylphenidate
  USP drug classification > Central Nervous System Agents > Attention Deficit Hyperactivity Disorder Agents, Non-amphetamines > Dexmethylphenidate
  Target-based classification of drugs > Transporters > Solute carrier family > SLC6 > SLC6A2 (NAT1)
  Target-based classification of drugs > Transporters > Solute carrier family > SLC6 > SLC6A3 (DAT1)
  Target-based classification of drugs > Transporters > Solute carrier family > SLC6 > SLC6A4 (HTT)

## Comment
  Treatment of attention deficit/ hyperactivity disorder (ADHD)
  ATC code: N06BA11
  Chemical structure group: DG00972
  Product (DG00972): D03721<US>
  Product (mixture): D11989<US>

## Cross-references
  CAS: 19262-68-1
  PubChem: 17397812
  LigandBox: D03721
